MNXR165854: Phosphoribosylformylglycinamidine synthase

Reaction: N(2)-formyl-N(1)-(5-phospho-beta-D-ribosyl)glycinamide + L-glutamine + ATP + H2O = 2-formamido-N(1)-(5-O-phospho-beta-D-ribosyl)acetamidine + H(+) + ADP + L-glutamate + phosphate
Mass and charge balanced.
EC numbers: 6.3.5.3 (phosphoribosylformylglycinamidine synthase)

The same reaction in each source database:
- BiGG PRFGS (Phosphoribosylformylglycinamidine synthase): ADP C10H12N5O10P2 + 2-(Formamido)-N1-(5-phospho-D-ribosyl)acetamidine + L-Glutamate + H+ + Phosphate = ATP C10H12N5O13P3 + N2-Formyl-N1-(5-phospho-D-ribosyl)glycinamide + L-Glutamine + H2O H2O
- BiGG PRFGS_1 (Phosphoribosylformylglycinamidine synthase): ADP C10H12N5O10P2 + 2-(Formamido)-N1-(5-phospho-D-ribosyl)acetamidine + L-Glutamate + 2 H+ + Phosphate = ATP C10H12N5O13P3 + N2-Formyl-N1-(5-phospho-D-ribosyl)glycinamide + L-Glutamine + H2O H2O
- BiGG PRFGSh (Phosphoribosylformylglycinamidine synthase, chloroplast): ADP C10H12N5O10P2 + 2-(Formamido)-N1-(5-phospho-D-ribosyl)acetamidine + L-Glutamate + H+ + Phosphate = ATP C10H12N5O13P3 + N2-Formyl-N1-(5-phospho-D-ribosyl)glycinamide + L-Glutamine + H2O H2O
- KEGG R04463 (5'-phosphoribosylformylglycinamide:L-glutamine amido-ligase (ADP-forming)): ATP + 5'-Phosphoribosyl-N-formylglycinamide + L-Glutamine + H2O <=> ADP + Orthophosphate + 2-(Formamido)-N1-(5'-phosphoribosyl)acetamidine + L-Glutamate
- MetaCyc FGAMSYN-RXN: ATP + N2-formyl-N1-(5-phospho-beta-D-ribosyl)glycinamide + L-glutamine + H2O => H+ + L-glutamate + ADP + phosphate + 2-(formamido)-N1-(5-phospho-beta-D-ribosyl)acetamidine
- Rhea 17129: N(2)-formyl-N(1)-(5-phospho-beta-D-ribosyl)glycinamide + L-glutamine + ATP + H2O = 2-formamido-N(1)-(5-O-phospho-beta-D-ribosyl)acetamidine + L-glutamate + ADP + phosphate + H(+)
- ModelSEED rxn03084 (5'-Phosphoribosylformylglycinamide:L-glutamine amido-ligase (ADP-forming); 2-N-formyl-1-N-(5-phospho-D-ribosyl)glycinamide:L-glutamine amido-ligase (ADP-forming); 5'-Phosphoribosylformylglycinamide:L-glutamine amido-ligase; 5'-phosphoribosylformylglycinamide:L-glutamine amido-ligase (ADP-forming); FGAM synthetase; FGAR amidotransferase; N2-formyl-N1-(5-phospho-D-ribosyl)glycinamide:L-glutamine amido-ligase (ADP-forming); Phosphoribosylformylglycinamidine synthase; R04463; formylglycinamide ribonucloetide amidotransferase; phosphoribosylformylglycinamidine synthase; phosphoribosylformylglycinamidine synthase II; phosphoribosylformylglycinamidine synthetase; phosphoribosylformylglycinamidine synthetase I; phosphoribosylformylglycinamidinesynthase; phosphoribosylformylglycineamidine synthetase): H2O + ATP + L-Glutamine + N-Formyl-GAR = ADP + Phosphate + L-Glutamate + H+ + 5'-Phosphoribosylformylglycinamidine
- ModelSEED rxn27855 (FGAMSYN-RXN.d; 2-N-formyl-1-N-(5-phospho-D-ribosyl)glycinamide:L-glutamine amido-ligase (ADP-forming); 5'-Phosphoribosylformylglycinamide:L-glutamine amido-ligase; 5'-Phosphoribosylformylglycinamide:L-glutamine amido-ligase (ADP-forming); 5'-phosphoribosylformylglycinamide:L-glutamine amido-ligase (ADP-forming); FGAM synthetase; FGAR amidotransferase; N2-formyl-N1-(5-phospho-D-ribosyl)glycinamide:L-glutamine amido-ligase (ADP-forming); Phosphoribosylformylglycinamidine synthase; formylglycinamide ribonucloetide amidotransferase; phosphoribosylformylglycinamidine synthase; phosphoribosylformylglycinamidine synthase II; phosphoribosylformylglycinamidine synthetase; phosphoribosylformylglycinamidine synthetase I; phosphoribosylformylglycinamidinesynthase; phosphoribosylformylglycineamidine synthetase): H2O + ATP + L-Glutamine + N-Formyl-GAR = ADP + Phosphate + L-Glutamate + H+ + 5'-Phosphoribosylformylglycinamidine
- ModelSEED rxn30667 (FGAMSYN-RXN; 2-N-formyl-1-N-(5-phospho-D-ribosyl)glycinamide:L-glutamine amido-ligase (ADP-forming); 5'-Phosphoribosylformylglycinamide:L-glutamine amido-ligase; 5'-Phosphoribosylformylglycinamide:L-glutamine amido-ligase (ADP-forming); 5'-phosphoribosylformylglycinamide:L-glutamine amido-ligase (ADP-forming); FGAM synthetase; FGAR amidotransferase; N2-formyl-N1-(5-phospho-D-ribosyl)glycinamide:L-glutamine amido-ligase (ADP-forming); Phosphoribosylformylglycinamidine synthase; formylglycinamide ribonucloetide amidotransferase; phosphoribosylformylglycinamidine synthase; phosphoribosylformylglycinamidine synthase II; phosphoribosylformylglycinamidine synthetase; phosphoribosylformylglycinamidine synthetase I; phosphoribosylformylglycinamidinesynthase; phosphoribosylformylglycineamidine synthetase; reac_323): H2O + ATP + L-Glutamine + N-Formyl-GAR = ADP + Phosphate + L-Glutamate + H+ + 5'-Phosphoribosylformylglycinamidine
- ModelSEED rxn32174 (Phosphoribosylformylglycinamidine synthase; 2-N-formyl-1-N-(5-phospho-D-ribosyl)glycinamide:L-glutamine amido-ligase (ADP-forming); 5'-Phosphoribosylformylglycinamide:L-glutamine amido-ligase; 5'-Phosphoribosylformylglycinamide:L-glutamine amido-ligase (ADP-forming); 5'-phosphoribosylformylglycinamide:L-glutamine amido-ligase (ADP-forming); FGAM synthetase; FGAR amidotransferase; N2-formyl-N1-(5-phospho-D-ribosyl)glycinamide:L-glutamine amido-ligase (ADP-forming); formylglycinamide ribonucloetide amidotransferase; phosphoribosylformylglycinamidine synthase; phosphoribosylformylglycinamidine synthase II; phosphoribosylformylglycinamidine synthetase; phosphoribosylformylglycinamidine synthetase I; phosphoribosylformylglycinamidinesynthase; phosphoribosylformylglycineamidine synthetase; rxn290_m): H2O + ATP + L-Glutamine + N-Formyl-GAR = ADP + Phosphate + L-Glutamate + H+ + 5'-Phosphoribosylformylglycinamidine
- ModelSEED rxn34055 (Phosphoribosylformylglycinamide Synthase; JM_Cre_489): H2O + ATP + Glutamine + N-Formyl-GAR = ADP + Phosphate + L-Glutamate + H+ + 5'-Phosphoribosylformylglycinamidine
- VMH PRFGS: Water + ATP + L-glutamine + N2-Formyl-N1-(5-phospho-D-ribosyl)glycinamide => h + ADP + hydrogenphosphate + L-glutamate + 2-(Formamido)-N1-(5-phospho-D-ribosyl)acetamidine
